4-(5-benzo(1,3)dioxol-5-yl-4-pyridin-2-yl-1H-imidazol-2-yl)benzamide (part 119 of 119)
Homo sapiens, Comparative Toxicogenomics Database, MeSH C459179

- [Chir 99021 co-treated with 4-(5-benzo(1,3)dioxol-5-yl-4-pyridin-2-yl-1H-imidazol-2-yl)benzamide co-treated with Tretinoin] affects cell differentiation, in Embryo, Mammalian, Stem Cells (PMID 31711903)
- [[Chir 99021 co-treated with 4-(5-benzo(1,3)dioxol-5-yl-4-pyridin-2-yl-1H-imidazol-2-yl)benzamide co-treated with Tretinoin] affects cell differentiation] which results in increased neural plate development, in Embryo, Mammalian, Stem Cells (PMID 31711903)
- [[Chir 99021 co-treated with 4-(5-benzo(1,3)dioxol-5-yl-4-pyridin-2-yl-1H-imidazol-2-yl)benzamide co-treated with Tretinoin] affects cell differentiation] which results in increased paraxial mesoderm development, in Embryo, Mammalian, Stem Cells (PMID 31711903)
- 4-(5-benzo(1,3)dioxol-5-yl-4-pyridin-2-yl-1H-imidazol-2-yl)benzamide results in increased cell migration, in Mesoderm, Cell Line (PMID 25670856)
- 4-(5-benzo(1,3)dioxol-5-yl-4-pyridin-2-yl-1H-imidazol-2-yl)benzamide inhibits the reaction [EPO protein modified form results in decreased cell population proliferation], in Liver, Cell Line, Tumor (PMID 23877120)
- 4-(5-benzo(1,3)dioxol-5-yl-4-pyridin-2-yl-1H-imidazol-2-yl)benzamide inhibits the reaction [[Cadmium Chloride results in increased abundance of Cadmium] which results in decreased cellular metabolic process], in Kidney Tubules, Proximal, Cell Line, Transformed (PMID 30804470)
- 4-(5-benzo(1,3)dioxol-5-yl-4-pyridin-2-yl-1H-imidazol-2-yl)benzamide inhibits the reaction [erastin results in decreased cellular metabolic process], in Kidney Tubules, Proximal, Cell Line, Transformed (PMID 30804470)
- FOXO3 protein affects the reaction [4-(5-benzo(1,3)dioxol-5-yl-4-pyridin-2-yl-1H-imidazol-2-yl)benzamide inhibits the reaction [[Cadmium Chloride results in increased abundance of Cadmium] which results in decreased cellular metabolic process]], in Kidney Tubules, Proximal, Cell Line, Transformed (PMID 30804470)
- NFE2L2 protein affects the reaction [4-(5-benzo(1,3)dioxol-5-yl-4-pyridin-2-yl-1H-imidazol-2-yl)benzamide inhibits the reaction [erastin results in decreased cellular metabolic process]], in Kidney Tubules, Proximal, Cell Line, Transformed (PMID 30804470)
- [4-(5-benzo(1,3)dioxol-5-yl-4-pyridin-2-yl-1H-imidazol-2-yl)benzamide co-treated with NOG protein co-treated with FGF2 protein co-treated with EGF protein] results in increased endoderm development, in Endoderm, Cells, Cultured (PMID 29143419)
- [4-(5-benzo(1,3)dioxol-5-yl-4-pyridin-2-yl-1H-imidazol-2-yl)benzamide co-treated with BMP4 protein co-treated with EGF protein] results in increased mesenchymal cell differentiation, in Stem Cells, Cell Line (PMID 25670856)
- [FGF2 protein co-treated with 4-(5-benzo(1,3)dioxol-5-yl-4-pyridin-2-yl-1H-imidazol-2-yl)benzamide co-treated with LDN 193189] results in increased mossy fiber rosette, in Pluripotent Stem Cells, Cells, Cultured, Neurons (PMID 32733202)
- 4-(5-benzo(1,3)dioxol-5-yl-4-pyridin-2-yl-1H-imidazol-2-yl)benzamide results in increased negative regulation of transforming growth factor beta receptor signaling pathway, in Lung, Epithelial Cells, Cell Line (PMID 29113749)
- 4-(5-benzo(1,3)dioxol-5-yl-4-pyridin-2-yl-1H-imidazol-2-yl)benzamide results in increased negative regulation of transforming growth factor beta receptor signaling pathway, in Induced Pluripotent Stem Cells (PMID 32949729)
- [4-(5-benzo(1,3)dioxol-5-yl-4-pyridin-2-yl-1H-imidazol-2-yl)benzamide results in increased negative regulation of transforming growth factor beta receptor signaling pathway] inhibits the reaction [Silicon Dioxide results in decreased expression of CDH1 protein], in Lung, Epithelial Cells, Cell Line (PMID 29113749)
- [4-(5-benzo(1,3)dioxol-5-yl-4-pyridin-2-yl-1H-imidazol-2-yl)benzamide results in increased negative regulation of transforming growth factor beta receptor signaling pathway] inhibits the reaction [Silicon Dioxide results in increased expression of ACTA2 protein], in Lung, Epithelial Cells, Cell Line (PMID 29113749)
- [4-(5-benzo(1,3)dioxol-5-yl-4-pyridin-2-yl-1H-imidazol-2-yl)benzamide results in increased negative regulation of transforming growth factor beta receptor signaling pathway] inhibits the reaction [Silicon Dioxide results in increased expression of FN1 protein], in Lung, Epithelial Cells, Cell Line (PMID 29113749)
- [4-(5-benzo(1,3)dioxol-5-yl-4-pyridin-2-yl-1H-imidazol-2-yl)benzamide results in increased negative regulation of transforming growth factor beta receptor signaling pathway] inhibits the reaction [Silicon Dioxide results in increased expression of VIM protein], in Lung, Epithelial Cells, Cell Line (PMID 29113749)
- [4-(5-benzo(1,3)dioxol-5-yl-4-pyridin-2-yl-1H-imidazol-2-yl)benzamide results in increased negative regulation of transforming growth factor beta receptor signaling pathway] inhibits the reaction [Silicon Dioxide results in increased expression of ZEB1 protein], in Lung, Epithelial Cells, Cell Line (PMID 29113749)
- [4-(5-benzo(1,3)dioxol-5-yl-4-pyridin-2-yl-1H-imidazol-2-yl)benzamide results in increased negative regulation of transforming growth factor beta receptor signaling pathway] inhibits the reaction [Silicon Dioxide results in increased positive regulation of epithelial to mesenchymal transition], in Lung, Epithelial Cells, Cell Line (PMID 29113749)
- [4-(5-benzo(1,3)dioxol-5-yl-4-pyridin-2-yl-1H-imidazol-2-yl)benzamide co-treated with LDN 193189] results in increased neuron differentiation, in Pluripotent Stem Cells, Cells, Cultured, Neurons (PMID 32733202)
- [[4-(5-benzo(1,3)dioxol-5-yl-4-pyridin-2-yl-1H-imidazol-2-yl)benzamide co-treated with LDN 193189] results in increased neuron differentiation] which results in increased expression of MAP2 mRNA, in Pluripotent Stem Cells, Cells, Cultured, Neurons (PMID 32733202)
- [[4-(5-benzo(1,3)dioxol-5-yl-4-pyridin-2-yl-1H-imidazol-2-yl)benzamide co-treated with LDN 193189] results in increased neuron differentiation] which results in increased expression of PAX6 mRNA, in Pluripotent Stem Cells, Cells, Cultured, Neurons (PMID 32733202)
- bisphenol A inhibits the reaction [[LDN 193189 co-treated with 4-(5-benzo(1,3)dioxol-5-yl-4-pyridin-2-yl-1H-imidazol-2-yl)benzamide co-treated with FGF2 protein] results in increased neuron differentiation], in Induced Pluripotent Stem Cells, Cell Line (PMID 37664457)
- [[FGF2 protein co-treated with 4-(5-benzo(1,3)dioxol-5-yl-4-pyridin-2-yl-1H-imidazol-2-yl)benzamide co-treated with LDN 193189] results in increased neuron differentiation] which results in increased expression of MAP2 protein, in Pluripotent Stem Cells, Cells, Cultured, Neurons (PMID 32733202)
- [[FGF2 protein co-treated with 4-(5-benzo(1,3)dioxol-5-yl-4-pyridin-2-yl-1H-imidazol-2-yl)benzamide co-treated with LDN 193189] results in increased neuron differentiation] which results in increased expression of PAX6 protein, in Pluripotent Stem Cells, Cells, Cultured, Neurons (PMID 32733202)
- [LDN 193189 co-treated with 4-(5-benzo(1,3)dioxol-5-yl-4-pyridin-2-yl-1H-imidazol-2-yl)benzamide co-treated with FGF2 protein] results in increased neuron differentiation, in Induced Pluripotent Stem Cells, Cell Line (PMID 37664457)
- [[LDN 193189 co-treated with 4-(5-benzo(1,3)dioxol-5-yl-4-pyridin-2-yl-1H-imidazol-2-yl)benzamide co-treated with FGF2 protein] results in increased neuron differentiation] which results in decreased expression of POU5F1 mRNA, in Induced Pluripotent Stem Cells, Cell Line (PMID 37664457)
- [[LDN 193189 co-treated with 4-(5-benzo(1,3)dioxol-5-yl-4-pyridin-2-yl-1H-imidazol-2-yl)benzamide co-treated with FGF2 protein] results in increased neuron differentiation] which results in increased expression of NES mRNA, in Induced Pluripotent Stem Cells, Cell Line (PMID 37664457)
- [[LDN 193189 co-treated with 4-(5-benzo(1,3)dioxol-5-yl-4-pyridin-2-yl-1H-imidazol-2-yl)benzamide co-treated with FGF2 protein] results in increased neuron differentiation] which results in increased expression of SOX1 mRNA, in Induced Pluripotent Stem Cells, Cell Line (PMID 37664457)
- [[LDN 193189 co-treated with 4-(5-benzo(1,3)dioxol-5-yl-4-pyridin-2-yl-1H-imidazol-2-yl)benzamide co-treated with FGF2 protein] results in increased neuron differentiation] which results in increased expression of SOX2 mRNA, in Induced Pluripotent Stem Cells, Cell Line (PMID 37664457)
- [[LDN 193189 co-treated with 4-(5-benzo(1,3)dioxol-5-yl-4-pyridin-2-yl-1H-imidazol-2-yl)benzamide co-treated with FGF2 protein] results in increased neuron differentiation] which results in increased expression of TUBB3 mRNA, in Induced Pluripotent Stem Cells, Cell Line (PMID 37664457)
- [[LDN 193189 co-treated with 4-(5-benzo(1,3)dioxol-5-yl-4-pyridin-2-yl-1H-imidazol-2-yl)benzamide co-treated with FGF2 protein] results in increased neuron differentiation] which results in increased expression of VIM mRNA, in Induced Pluripotent Stem Cells, Cell Line (PMID 37664457)
- [4-(5-benzo(1,3)dioxol-5-yl-4-pyridin-2-yl-1H-imidazol-2-yl)benzamide co-treated with LDN 193189] results in increased neuron fate commitment, in Induced Pluripotent Stem Cells (PMID 32949729)
- [NOG protein co-treated with 4-(5-benzo(1,3)dioxol-5-yl-4-pyridin-2-yl-1H-imidazol-2-yl)benzamide co-treated with IWP-2 compound analog] results in increased pharynx development, in Endoderm, Pluripotent Stem Cells (PMID 35267148)
- 4-(5-benzo(1,3)dioxol-5-yl-4-pyridin-2-yl-1H-imidazol-2-yl)benzamide inhibits the reaction [Colistin results in increased positive regulation of apoptotic process], in A549 Cells (PMID 35378205)
- 4-(5-benzo(1,3)dioxol-5-yl-4-pyridin-2-yl-1H-imidazol-2-yl)benzamide inhibits the reaction [Tobacco Smoke Pollution results in increased positive regulation of cell migration], in Pleura, Epithelial Cells, Cell Line (PMID 30572104)
- 4-(5-benzo(1,3)dioxol-5-yl-4-pyridin-2-yl-1H-imidazol-2-yl)benzamide inhibits the reaction [Tobacco Smoke Pollution results in increased positive regulation of cell population proliferation], in Pleura, Epithelial Cells, Cell Line (PMID 30572104)
- 4-(5-benzo(1,3)dioxol-5-yl-4-pyridin-2-yl-1H-imidazol-2-yl)benzamide inhibits the reaction [nickel monoxide results in increased positive regulation of collagen biosynthetic process], in A549 Cells (PMID 33547861)
- 4-(5-benzo(1,3)dioxol-5-yl-4-pyridin-2-yl-1H-imidazol-2-yl)benzamide inhibits the reaction [Tobacco Smoke Pollution results in increased positive regulation of collagen biosynthetic process], in Pleura, Epithelial Cells, Cell Line (PMID 30572104)
- [4-(5-benzo(1,3)dioxol-5-yl-4-pyridin-2-yl-1H-imidazol-2-yl)benzamide results in decreased activity of TGFBR1 protein] inhibits the reaction [Tobacco Smoke Pollution affects positive regulation of cytokine production], in Fetus, Lung, Fibroblasts, Cell Line (PMID 23618901)
- 4-(5-benzo(1,3)dioxol-5-yl-4-pyridin-2-yl-1H-imidazol-2-yl)benzamide inhibits the reaction [nickel monoxide results in increased positive regulation of epithelial to mesenchymal transition], in A549 Cells (PMID 33547861)
- 4-(5-benzo(1,3)dioxol-5-yl-4-pyridin-2-yl-1H-imidazol-2-yl)benzamide inhibits the reaction [TAC1 protein modified form results in increased positive regulation of hepatic stellate cell activation], in Hepatic Stellate Cells, Cell Line (PMID 28647476)
- 4-(5-benzo(1,3)dioxol-5-yl-4-pyridin-2-yl-1H-imidazol-2-yl)benzamide inhibits the reaction [TAC1 protein modified form results in increased positive regulation of hepatic stellate cell proliferation], in Hepatic Stellate Cells, Cell Line (PMID 28647476)
- [NOG protein co-treated with dorsomorphin co-treated with 4-(5-benzo(1,3)dioxol-5-yl-4-pyridin-2-yl-1H-imidazol-2-yl)benzamide] results in increased positive regulation of neuroepithelial cell differentiation, in Embryonic Stem Cells, Cells, Cultured (PMID 26272509, 28001369)
- [4-(5-benzo(1,3)dioxol-5-yl-4-pyridin-2-yl-1H-imidazol-2-yl)benzamide co-treated with LDN 193189] results in increased positive regulation of neurogenesis, in Induced Pluripotent Stem Cells (PMID 28112198)
- Chlorpyrifos inhibits the reaction [[4-(5-benzo(1,3)dioxol-5-yl-4-pyridin-2-yl-1H-imidazol-2-yl)benzamide co-treated with LDN 193189] results in increased positive regulation of neurogenesis], in Induced Pluripotent Stem Cells (PMID 28112198)
- [LDN 193189 co-treated with 4-(5-benzo(1,3)dioxol-5-yl-4-pyridin-2-yl-1H-imidazol-2-yl)benzamide co-treated with EGF protein co-treated with FGF2 protein] results in increased positive regulation of neuron differentiation, in Induced Pluripotent Stem Cells (PMID 34480604)
- 4-(5-benzo(1,3)dioxol-5-yl-4-pyridin-2-yl-1H-imidazol-2-yl)benzamide inhibits the reaction [Tobacco Smoke Pollution results in increased positive regulation of pathway-restricted SMAD protein phosphorylation], in Pleura, Epithelial Cells, Cell Line (PMID 30572104)
- 4-(5-benzo(1,3)dioxol-5-yl-4-pyridin-2-yl-1H-imidazol-2-yl)benzamide results in decreased positive regulation of protein import into nucleus, in Pluripotent Stem Cells, Cells, Cultured (PMID 24154490)
- 4-(5-benzo(1,3)dioxol-5-yl-4-pyridin-2-yl-1H-imidazol-2-yl)benzamide inhibits the reaction [Colistin results in increased positive regulation of reactive oxygen species biosynthetic process], in A549 Cells, Mitochondria (PMID 35378205)
- 4-(5-benzo(1,3)dioxol-5-yl-4-pyridin-2-yl-1H-imidazol-2-yl)benzamide inhibits the reaction [LUM protein results in increased wound healing], in Cornea, Epithelial Cells (PMID 24367547)
- 4-(5-benzo(1,3)dioxol-5-yl-4-pyridin-2-yl-1H-imidazol-2-yl)benzamide inhibits the reaction [bisphenol S results in increased wound healing, spreading of cells], in A549 Cells (PMID 30292839)
- 4-(5-benzo(1,3)dioxol-5-yl-4-pyridin-2-yl-1H-imidazol-2-yl)benzamide inhibits the reaction [bisphenol S results in increased wound healing, spreading of cells], in Lung, Cell Line, Tumor (PMID 30292839)
- 4-(5-benzo(1,3)dioxol-5-yl-4-pyridin-2-yl-1H-imidazol-2-yl)benzamide inhibits the reaction [Hexachlorobenzene results in increased wound healing, spreading of cells], in Breast, Cell Line, Tumor (PMID 27519288)
